RHEA:18861: 5-hydroxyfuranocoumarin 5-O-methyltransferase

Enzyme classification: EC 2.1.1.69, 5-hydroxyfuranocoumarin 5-O-methyltransferase
Equation: a 5-hydroxyfurocoumarin + S-adenosyl-L-methionine = a 5-methoxyfurocoumarin + S-adenosyl-L-homocysteine + H(+)
Participants:
- a 5-hydroxyfurocoumarin [5-hydroxyfurocoumarin]: CHEBI:52058; formula C11HO4R5, charge 0; SMILES [1*]c1oc2c([5*])c3oc(=O)c([4*])c([3*])c3c(O)c2c1[2*]
- S-adenosyl-L-methionine [S-adenosyl-L-methionine zwitterion]: CHEBI:59789; formula C15H23N6O5S, charge 1; SMILES C[S+](CC[C@H]([NH3+])C(=O)[O-])C[C@H]1O[C@@H](n2cnc3c(N)ncnc32)[C@H](O)[C@@H]1O
- a 5-methoxyfurocoumarin [5-methoxyfurocoumarin]: CHEBI:52061; formula C12H3O4R5, charge 0; SMILES *c1oc2c(*)c3oc(=O)c(*)c(*)c3c(OC)c2c1*
- S-adenosyl-L-homocysteine [S-adenosyl-L-homocysteine zwitterion]: CHEBI:57856; formula C14H20N6O5S, charge 0; SMILES Nc1ncnc2c1ncn2[C@@H]1O[C@H](CSCC[C@H]([NH3+])C(=O)[O-])[C@@H](O)[C@H]1O
- H(+) [hydron]: CHEBI:15378; formula H, charge 1; SMILES [H+]
Reaction SMILES (left to right): [1*]/C1=C([2*])/C2=C(\O)C3=C(OC(=O)C([4*])=C3[3*])/C([5*])=C\2O1.C[S+](CC[C@H]([NH3+])C(=O)[O-])C[C@H]1O[C@@H](N2C=NC3=C2N=CN=C3N)[C@H](O)[C@@H]1O>>*C1=C(*)C2=C(OC1=O)/C(*)=C1/O/C(*)=C(*)\C1=C\2OC.NC1=NC=NC2=C1N=CN2[C@@H]1O[C@H](CSCC[C@H]([NH3+])C(=O)[O-])[C@@H](O)[C@H]1O.[H+]
Status: approved, chemically balanced.
Gene Ontology function: GO:0030752 5-hydroxyfuranocoumarin 5-O-methyltransferase activity
Cross-references: MetaCyc RXN-8448; KEGG R08538
General form of 2 reaction(s):
- bergaptol + S-adenosyl-L-methionine = bergapten + S-adenosyl-L-homocysteine (RHEA:11808)
- 5-hydroxyxanthotoxin + S-adenosyl-L-methionine = isopimpinellin + S-adenosyl-L-homocysteine (RHEA:24894)

Enzymes curated in Swiss-Prot (2 proteins, 2 organisms):
- Ammi majus (Bishop's weed): BMT, Bergaptol O-methyltransferase (Q6T1F6; experimental; PMID:15009205)
- Glehnia littoralis (Beach silvertop) (Phellopterus littoralis): BMT, Bergaptol O-methyltransferase (A8J6X1; experimental; PMID:18974989)

Literature: PMID:15009205
